Organism: Chelativorans sp. (strain BNC1)

Member: Anhydro-N-acetylmuramic acid kinase, gene anmK (Meso_2866), UniProt Q11ED3, EC 2.7.1.170
  1,6-anhydro-N-acetyl-beta-muramate + ATP + H2O = N-acetyl-D-muramate 6-phosphate + ADP + H(+) [RHEA:24952]
  Function: Catalyzes the specific phosphorylation of 1,6-anhydro-N-acetylmuramic acid (anhMurNAc) with the simultaneous cleavage of the 1,6-anhydro ring, generating MurNAc-6-P. Is required for the utilization of anhMurNAc either imported from the medium or derived from its own cell wall murein, and thus plays a role in cell wall recycling.
  Evidence for the pathway: by sequence model

Pathway: 1,6-anhydro-N-acetylmuramate degradation (amino-sugar metabolism) in Chelativorans sp. (strain BNC1).
